Lipoprotein biosynthesis (N-acyl transfer) in Azotobacter vinelandii (strain DJ / ATCC BAA-1303)

Class: Protein modification

Member: Apolipoprotein N-acyltransferase, gene lnt (Avin_09030), UniProt C1DMW2, EC 2.3.1.269
  N-terminal S-1,2-diacyl-sn-glyceryl-L-cysteinyl-[lipoprotein] + a glycerophospholipid = N-acyl-S-1,2-diacyl-sn-glyceryl-L-cysteinyl-[lipoprotein] + a 2-acyl-sn-glycero-3-phospholipid + H(+) [RHEA:48228]
  Location: Cell inner membrane; Multi-pass membrane protein
  Function: Catalyzes the phospholipid dependent N-acylation of the N-terminal cysteine of apolipoprotein, the last step in lipoprotein maturation.
  Evidence for the pathway: by sequence model
